MNXR120061: reaction in the MetaNetX namespace

Reaction: 3 malonyl-CoA + 7-hydroxylauroyl-CoA + 2 H(+) = 3 CO2 + 2-(8-hydroxy-2-oxotridecyl)-6-oxopyran-4-olate + 4 CoA
Mass and charge balanced.
Compounds:
- malonyl-CoA (MNXM1106093; chebi:57384), C24H33N7O19P3S, charge -5, SMILES CC(C)(COP(=O)([O-])OP(=O)([O-])OC[C@H]1O[C@@H](N2C=NC3=C2N=CN=C3N)[C@H](O)[C@@H]1OP(=O)([O-])[O-])[C@@H](O)C(=O)NCCC(=O)NCCSC(=O)CC(=O)[O-]
- 7-hydroxylauroyl-CoA (MNXM147392; metacycM:CPD-17638), C33H54N7O18P3S, charge -4, SMILES CCCCCC(O)CCCCCC(=O)SCCNC(=O)CCNC(=O)[C@H](O)C(C)(C)COP(=O)([O-])OP(=O)([O-])OC[C@H]1O[C@@H](N2C=NC3=C2N=CN=C3N)[C@H](O)[C@@H]1OP(=O)([O-])[O-]
- H(+) (MNXM1; mnx:PROTON), H, charge 1, SMILES [H+]
- CO2 (MNXM13; chebi:16526), CO2, charge 0, SMILES O=C=O
- 2-(8-hydroxy-2-oxotridecyl)-6-oxopyran-4-olate (MNXM147713; metacycM:CPD-17645), C18H27O5, charge -1, SMILES CCCCCC(O)CCCCCC(=O)CC1=CC([O-])=CC(=O)O1
- CoA (MNXM727276; chebi:57287), C21H32N7O16P3S, charge -4, SMILES CC(C)(COP(=O)([O-])OP(=O)([O-])OC[C@H]1O[C@@H](N2C=NC3=C2N=CN=C3N)[C@H](O)[C@@H]1OP(=O)([O-])[O-])[C@@H](O)C(=O)NCCC(=O)NCCS

The same reaction in each source database:
- MetaCyc RXN-16407: 7-hydroxylauroyl-CoA + 3 malonyl-CoA + 2 H+ => 2-(8-hydroxy-2-oxotridecyl)-6-oxopyran-4-olate + 3 CO2 + 4 coenzyme A
- ModelSEED rxn44956: 3 H+ + 3 Malonyl-CoA + 7-hydroxydodecanoyl-CoA = 4 CoA + 3 CO2 + 2-(8-hydroxy-2-oxotridecyl)-6-oxopyran-4-olate
